Ortholog: multidrug/hemolysin transport system permease protein
KEGG ortholog K11051
Symbol: cylB

Pathways
  ABC transporters (map02010)

Functional classification
  KEGG Orthology (KO) > Brite Hierarchies > Protein families: signaling and cellular processes > Transporters
  Transporters > ABC transporters, prokaryotic type > ABC-2 type and other transporters > Multidrug/hemolysin transporter

Cross-references
  TC: 3.A.1.130

References
  Gottschalk B et al. Transport of multidrug resistance substrates by the Streptococcus agalactiae hemolysin transporter. J Bacteriol 188:5984-92 (2006) doi:10.1128/JB.00768-05
  Spellerberg B et al. Identification of genetic determinants for the hemolytic activity of Streptococcus agalactiae by ISS1 transposition. J Bacteriol 181:3212-9 (1999) doi:10.1128/JB.181.10.3212-3219.1999
